Caption: DENV-NS4B protein regulates the expression of UPR activation-dependent effectors through a possible interaction with IRE1. NS4B is one of the proteins with higher pro-viral characteristics because it is involved in mechanisms that make viral replication more efficient and blocks several of the immune signaling pathways in mammals. We hypothesized that NS4B could be regulating the two outputs of the UPR to benefit the replication of the virus. Thus, on the one hand, it allows the translation of viral proteins and blockade of cell death by apoptosis by decreasing the PERK pathway. On the other hand, it decreases the activation of the effectors dependent on XBP1 splicing
Paper: Participation of dengue virus NS4B protein in the modulation of immune effectors dependent on ER stress in insect cells. Karla J. Sepúlveda-Salinas, et al. Cell Stress Chaperones. 2017 Nov;22(6):799-810. PMC5655368, F8
Pathway figure: DENV-NS4B protein regulates the expression of UPR activation-dependent effectors through a possible interaction with IRE1
